Cdh2 (MGI:MGI:88355)
GO-CAM causal activity model. Organism: Mus musculus.

Annotated activities:
- Cdh2 acts causally upstream of or within striated muscle cell differentiation [genetic interaction: PMID 20160094]
- Cdh2 acts causally upstream of or within neuroepithelial cell differentiation [genetic interaction: PMID 25100583]
- Cdh2 acts causally upstream of or within homeostasis of number of cells [genetic interaction: PMID 25100583]
- Cdh2 acts causally upstream of or within blood vessel morphogenesis [mutant phenotype: PMID 15809310]
- Cdh2 acts causally upstream of or within regulation of oligodendrocyte progenitor proliferation [genetic interaction: PMID 25100583]
- Cdh2 acts causally upstream of or within cerebral cortex development [genetic interaction: PMID 25100583]
- Cdh2 acts causally upstream of or within cell adhesion [direct assay: PMID 14657280]
- Cdh2 acts causally upstream of or within calcium-dependent cell-cell adhesion [direct assay: PMID 14561752]
- Cdh2 acts causally upstream of or within negative regulation of canonical Wnt signaling pathway [genetic interaction: PMID 19075000]
- Cdh2 acts causally upstream of or within brain morphogenesis [genetic interaction: PMID 25100583]
- Cdh2 acts causally upstream of or within heterophilic cell-cell adhesion [direct assay: PMID 8270638]
- Cdh2 acts causally upstream of or within homophilic cell-cell adhesion [direct assay: PMID 14561752]
- Cdh2 acts causally upstream of or within positive regulation of MAPK cascade [genetic interaction: PMID 20160094]
- Cdh2 acts causally upstream of or within telencephalon development [genetic interaction: PMID 25100583]
- Cdh2 acts causally upstream of or within radial glial cell differentiation [genetic interaction: PMID 25100583]
- Cdh2 acts causally upstream of or within mesenchymal cell migration (occurs in mesenchymal cell) [mutant phenotype: PMID 17507657]
- Cdh2 acts causally upstream of or within cell migration [direct assay: PMID 14561752]
- Cdh2 has protein binding; input Ctnnd1 [physical interaction: PMID 18794329]
- Cdh2 has protein binding; input Cdon [physical interaction: PMID 20160094]
- Cdh2 has protein binding; input Arvcf [physical interaction: PMID 11719554]
- Cdh2 has protein binding; input Psen1 [physical interaction: PMID 15192701]
- Cdh2 has protein binding; input Kif3b [physical interaction: PMID 15834408]
- Cdh2 has protein binding; input Lrp5 [physical interaction: PMID 19075000]
- Cdh2 has protein binding; input Mapk14 [physical interaction: PMID 20160094]
- Cdh2 has protein binding; input Ptprt [physical interaction: PMID 16973135]
- Cdh2 has protein binding; input Lrp6 [physical interaction: PMID 19075000]
- Cdh2 has protein binding; input Kifap3 [physical interaction: PMID 15834408]
- Cdh2 has protein binding; input Ctnnb1 [physical interaction: PMID 15834408]
- Cdh2 has protein binding; input Scn5a; occurs in cardiac muscle cell; occurs in ventricle cardiac muscle [physical interaction: PMID 15272007]
Other statements:
- Cdh2 (located in adherens junction (part of cardiac muscle cell)) [direct assay: PMID 12203715]
- Cdh2 (located in adherens junction (part of ependymal cell; part of brain ventricle; part of apicolateral plasma membrane)) [direct assay: PMID 29211732]
- Cdh2 (located in adherens junction (part of neurecto-epithelial cell)) [direct assay: PMID 16892058]
- Cdh2 (located in adherens junction (part of neurecto-epithelial cell; part of neural tube)) [direct assay: PMID 18239929]
- Cdh2 (located in adherens junction) [direct assay: PMID 12052883]
- Cdh2 (located in apical plasma membrane (part of cerebral cortex; part of neural stem cell)) [direct assay: PMID 21947081]
- Cdh2 (located in apicolateral plasma membrane (part of ependymal cell; part of brain ventricle)) [direct assay: PMID 29211732]
- Cdh2 (located in basolateral plasma membrane (part of epithelium of epididymis)) [direct assay: PMID 25512490]
- Cdh2 (located in cell-cell junction (part of heart; part of cardiac muscle cell)) [direct assay: PMID 21296051]
- Cdh2 (located in fascia adherens) [direct assay: PMID 11732910]
- Cdh2 (located in intercalated disc) [direct assay: PMID 26187182]
- Cdh2 (located in lamellipodium) [direct assay: PMID 14657280]
- Cdh2 (located in plasma membrane (part of mesenchymal cell)) [direct assay: PMID 17507657]
- Cdh2 (located in synapse) [direct assay: PMID 14622577]